Operon: rihA
Species: Escherichia coli K-12 MG1655
Database: RegulonDB 14.5
Location: 683477-684412, reverse strand
Promoter sequences: the transcription start is the capital letter

Genes in order:
1. rihA (b0651): pyrimidine-specific ribonucleoside hydrolase RihA

Transcription units:
- rihA; activated by CRP-cyclic-AMP. Weak evidence, PMID 31964733.
